A lipid-related gene of Saccharomyces cerevisiae S288c (LIPID MAPS Proteome Database).

EC Number: 3.2.1.20
Catalytic Activity: Hydrolysis of terminal, non-reducing (1->4)- linked alpha-D-glucose residues with release of alpha-D-glucose.
Similarity: Belongs to the glycosyl hydrolase 13 family. {ECO:0000305}.
KEGG pathways: Metabolic pathways; Starch and sucrose metabolism
BioCyc pathways: glycogen degradation
Reactome pathways: Amino acid transport across the plasma membrane
GO function: alpha-1,4-glucosidase activity (IEA); cation binding (IEA); glucan 1,4-alpha-maltotriohydrolase activity (IDA); maltose alpha-glucosidase activity (IDA); sucrose alpha-glucosidase activity (IDA)
GO process: maltose catabolic process (IGI); sucrose catabolic process (IGI)
Domains: Glycoside hydrolase superfamily; Glycoside hydrolase, catalytic domain; Glycoside hydrolase, family 13; Glycosyl hydrolase, family 13, all-beta; Glycosyl hydrolase, family 13, catalytic domain; Glycosyl hydrolase, family 13, subfamily, catalytic domain

The entry described above is MAL12, alpha-glucosidase MAL12 (Saccharomyces cerevisiae S288c).